3-deoxy-D-manno-octulosonate biosynthesis in Janthinobacterium sp. (strain Marseille) (Minibacterium massiliensis)

Class: Carbohydrate biosynthesis

Sub-pathway: 3-deoxy-D-manno-octulosonate from D-ribulose 5-phosphate
Step 2 of 3: 2-dehydro-3-deoxyphosphooctonate aldolase, gene kdsA (mma_0532), UniProt A6SVC5, EC 2.5.1.55
  D-arabinose 5-phosphate + phosphoenolpyruvate + H2O = 3-deoxy-alpha-D-manno-2-octulosonate-8-phosphate + phosphate [RHEA:14053]
  Location: Cytoplasm
  Evidence for the pathway: by sequence model
